FAR7, putative fatty acyl-CoA reductase 7 (Arabidopsis thaliana)

Lipid-related gene in the LIPID MAPS Proteome Database (LMP011193). Gene ID 832303. UniProt Q9FMQ9.

Synonyms: fatty acid reductase 7; MWD9.22; MWD9_22
Alternate names: putative fatty acyl-CoA reductase 7
EC Number: 1.2.1.n2
Catalytic Activity: Hexadecanal + CoA + NADP(+) = hexadecanoyl-CoA + NADPH.
Function: Catalyzes the reduction of fatty acyl-CoA to fatty alcohols. {ECO:0000269 PubMed:19062129}.
Similarity: Belongs to the fatty acyl-CoA reductase family. {ECO:0000305}.
KEGG pathways: Cutin, suberine and wax biosynthesis; Peroxisome
Reactome pathways: Plasmalogen biosynthesis
GO function: fatty-acyl-CoA reductase (alcohol-forming) activity (IEA)
GO process: lipid metabolic process (IEA)
Domains: Fatty acyl-CoA reductase; Male sterility, NAD-binding; NAD(P)-binding domain